MNXR170073: reaction in the MetaNetX namespace

Reaction: 1-hexanoyl-sn-glycero-3-phosphocholine + a fatty acid = 1-hexanoyl-2-acyl-sn-glycero-3-phosphocholine + H2O
Not balanced or not checked.
Compounds:
- 1-hexanoyl-sn-glycero-3-phosphocholine (MNXM1103778; chebi:78215), C14H30NO7P, charge 0, SMILES CCCCCC(=O)OC[C@@H](O)COP(=O)([O-])OCC[N+](C)(C)C
- a fatty acid (MNXM1371144; chebi:28868), CO2*, charge -1, SMILES [*]C(=O)[O-]
- 1-hexanoyl-2-acyl-sn-glycero-3-phosphocholine (MNXM742102; chebi:137403), C15H29NO8P*, charge 0, SMILES [*]C(=O)O[C@H](COC(=O)CCCCC)COP(=O)([O-])OCC[N+](C)(C)C
- H2O (WATER; mnx:WATER), H2O, charge 0, SMILES [H]O[H]

The same reaction in each source database:
- Rhea 53500: 1-hexanoyl-2-acyl-sn-glycero-3-phosphocholine + H2O = 1-hexanoyl-sn-glycero-3-phosphocholine + a fatty acid + H(+)
